Arginine and Proline metabolism ( Arginine and Proline metabolism )
Source: INOH, through Pathway Commons. Organism: Homo sapiens.
Genes (29): ALDH1A1, ALDH1B1, ALDH2, ALDH3A2, ALDH4A1, ALDH7A1, ALDH9A1, AMD1, AOC1, AOC2, AOC3, ARG1, ARG2, ASS1, EPRS1, GAMT, MAOA, MAOB, NOS1, NOS2, NOS3, ODC1, OTC, P4HA1, P4HA2, RARS1, SAT1, SMS, SRM
Small molecules (43): (S)-1-Pyrroline-5-carboxylic acid; 2-Oxo-glutaric acid; 4-Acetamidobutanoate; 4-Aminobutanoate; 4-acetamidobutanal; 4-aminobutanal; 5'-Methylthio-adenosine; Arg-tRNA(Arg); L-1-Pyrroline-3-hydroxy-5-carboxylic acid; L-4-hydroxyglutamic semialdehyde; L-Arginino-succinic acid; L-arginine; L-aspartic acid; L-citrulline; L-erythro-4-Hydroxy-glutamic acid; L-glutamic 5-semialdehyde; L-glutamic acid; L-ornithine; L-proline; N(2)-succinyl-L-glutamic acid; N-acetylputrescine; N-succinyl-L-glutamic 5-semialdehyde; Pro-tRNA(Pro); S-Adenosyl-L-homocysteine; S-Adenosyl-L-methionine; S-adenosylmethioninamine; acetyl-CoA; adenosine 5'-monophosphate; ammonia; carbamoyl phosphate; coenzyme A; creatine; guanidinoacetic acid; hydrogen peroxide; nitric oxide; putrescine; spermidine; spermine; succinic acid; tRNA(Arg); tRNA(Pro); trans-4-hydroxy-L-proline; urea
Pathway Commons derived these pairs by rule from the database's reactions. Any PMIDs belong to those reactions, and may not test the pair. Where INOH names a whole class, such as kinases, every member is listed, tested or not.

Binary relations derived from the pathway's reactions:
S-Adenosyl-L-methionine is consumed under control of AMD1, GAMT.
2-Oxo-glutaric acid is consumed under control of P4HA1, P4HA2.
Each of (S)-1-Pyrroline-5-carboxylic acid, L-1-Pyrroline-3-hydroxy-5-carboxylic acid, L-glutamic 5-semialdehyde, trans-4-hydroxy-L-proline, N-succinyl-L-glutamic 5-semialdehyde is consumed under control of ALDH4A1.
acetyl-CoA is consumed under control of SAT1.
S-adenosylmethioninamine is consumed under control of SMS, SRM.
L-ornithine is consumed under control of ODC1, OTC.
guanidinoacetic acid is consumed under control of GAMT [PMID 2001229, 8651275].
Each of L-citrulline, L-aspartic acid is consumed under control of ASS1.
L-arginine is consumed under control of ARG1, ARG2, NOS1, RARS1; NOS2, NOS3 [PMID 10376602, 10376603, 10908731, 11029009, 11029403, 11044445 and 13 more].
spermidine is consumed under control of SMS.
putrescine is consumed under control of AOC1 [PMID 1644166, 8144586, 12072962]; AOC2, AOC3, SAT1, SRM.
L-proline is consumed under control of EPRS1; P4HA1, P4HA2 [PMID 2543975, 3034602, 12714038].
carbamoyl phosphate is consumed under control of OTC.
N-acetylputrescine is consumed under control of MAOA, MAOB.
4-aminobutanal is consumed under control of ALDH1A1, ALDH1B1, ALDH2, ALDH3A2, ALDH7A1; ALDH9A1 [PMID 8645224].
L-4-hydroxyglutamic semialdehyde is consumed under control of ALDH4A1 [PMID 15849464].
tRNA(Arg) is consumed under control of RARS1.
tRNA(Pro) is consumed under control of EPRS1.
4-acetamidobutanal is consumed under control of ALDH1A1, ALDH1B1, ALDH3A2, ALDH7A1, ALDH9A1; ALDH2 [PMID 10631996].
S-Adenosyl-L-methionine is used to produce S-Adenosyl-L-homocysteine, S-adenosylmethioninamine, creatine.
2-Oxo-glutaric acid is used to produce succinic acid, trans-4-hydroxy-L-proline.
(S)-1-Pyrroline-5-carboxylic acid is used to produce L-glutamic acid.
Each of L-1-Pyrroline-3-hydroxy-5-carboxylic acid, L-4-hydroxyglutamic semialdehyde is used to produce L-erythro-4-Hydroxy-glutamic acid.
acetyl-CoA is used to produce N-acetylputrescine, coenzyme A.
S-adenosylmethioninamine is used to produce 5'-Methylthio-adenosine, spermidine, spermine.
L-ornithine is used to produce L-citrulline, putrescine.
guanidinoacetic acid is used to produce S-Adenosyl-L-homocysteine; creatine [PMID 2001229].
Each of L-citrulline, L-aspartic acid is used to produce L-Arginino-succinic acid, adenosine 5'-monophosphate.
L-arginine is used to produce Arg-tRNA(Arg), L-ornithine, adenosine 5'-monophosphate, urea; L-citrulline, nitric oxide [PMID 10376602, 10376603, 10908731, 11029009, 11029403, 11044445 and 13 more].
spermidine is used to produce 5'-Methylthio-adenosine, spermine.
putrescine is used to produce 4-aminobutanal, 5'-Methylthio-adenosine, N-acetylputrescine, ammonia, coenzyme A, hydrogen peroxide, spermidine.
L-proline is used to produce Pro-tRNA(Pro), succinic acid; adenosine 5'-monophosphate [PMID 911815, 1874447, 1998498, 2176490, 2785919, 3170595 and 23 more]; trans-4-hydroxy-L-proline [PMID 2543975, 3034602, 12714038].
L-glutamic 5-semialdehyde is used to produce (S)-1-Pyrroline-5-carboxylic acid, L-glutamic acid.
carbamoyl phosphate is used to produce L-citrulline.
N-acetylputrescine is used to produce 4-acetamidobutanal, ammonia, hydrogen peroxide.
4-aminobutanal is used to produce 4-Aminobutanoate.
trans-4-hydroxy-L-proline is used to produce L-1-Pyrroline-3-hydroxy-5-carboxylic acid.
N-succinyl-L-glutamic 5-semialdehyde is used to produce N(2)-succinyl-L-glutamic acid.
tRNA(Arg) is used to produce Arg-tRNA(Arg), adenosine 5'-monophosphate.
tRNA(Pro) is used to produce Pro-tRNA(Pro), adenosine 5'-monophosphate.
4-acetamidobutanal is used to produce 4-Acetamidobutanoate.
Each of ALDH1A1, ALDH1B1, ALDH2, ALDH3A2, ALDH7A1 controls production of 4-Acetamidobutanoate, 4-Aminobutanoate.
ALDH4A1 controls production of L-1-Pyrroline-3-hydroxy-5-carboxylic acid, L-erythro-4-Hydroxy-glutamic acid, L-glutamic acid, N(2)-succinyl-L-glutamic acid.
ALDH9A1 controls production of 4-Acetamidobutanoate; 4-Aminobutanoate [PMID 8786138].
AMD1 controls production of S-adenosylmethioninamine.
AOC1 controls production of ammonia [PMID 19764817]; hydrogen peroxide [PMID 2051998, 3111885, 7040832, 8144586, 8920635, 9119395 and 11 more]; 4-aminobutanal.
AOC2 controls production of ammonia [PMID 17400359, 19588076]; hydrogen peroxide [PMID 4156831, 8255365, 8920635, 9653080, 9924972, 10389141 and 7 more]; 4-aminobutanal.
AOC3 controls production of ammonia [PMID 9653080, 16081681, 17400359, 19588076]; hydrogen peroxide [PMID 2051998, 3111885, 4156831, 7040832, 8255365, 8920635 and 19 more]; 4-aminobutanal.
ARG1 controls production of L-ornithine; urea [PMID 1008818, 2241902, 2515788, 7649538, 16141327].
ARG2 controls production of L-ornithine; urea [PMID 8898077, 9144563, 9686347, 11370664, 12859189, 16128822 and 1 more].
ASS1 controls production of L-Arginino-succinic acid, adenosine 5'-monophosphate.
EPRS1 controls production of Pro-tRNA(Pro), adenosine 5'-monophosphate.
GAMT controls production of S-Adenosyl-L-homocysteine; creatine [PMID 2001229].
MAOA controls production of ammonia [PMID 4398930, 6408492, 8211186, 8515683]; hydrogen peroxide [PMID 2764901, 3996536, 4156831, 4398930, 6408492, 8211186 and 12 more]; 4-acetamidobutanal [PMID 4156831].
MAOB controls production of ammonia [PMID 4016087, 6788990]; hydrogen peroxide [PMID 3996536, 4016087, 4156831, 6788990, 8255365, 8920635 and 9 more]; 4-acetamidobutanal [PMID 4156831].
NOS1 controls production of L-citrulline; nitric oxide [PMID 7526779, 8782602, 8879752, 9173876, 10206825, 10956627 and 8 more].
NOS2 controls production of L-citrulline [PMID 10376602, 10376603, 10908731, 11029009, 11029403, 11044445 and 13 more]; nitric oxide [PMID 7526779, 7692964, 8782602, 8910438, 8975779, 9173876 and 89 more].
NOS3 controls production of L-citrulline [PMID 7545544, 7558036, 10376602, 10376603, 10908731, 11029009 and 15 more]; nitric oxide [PMID 7515611, 7526779, 7545544, 7558036, 8782602, 9173876 and 42 more].
ODC1 controls production of putrescine.
OTC controls production of L-citrulline [PMID 6372096, 12538786].
Each of P4HA1, P4HA2 controls production of succinic acid; trans-4-hydroxy-L-proline [PMID 2543975, 3034602, 12714038].
RARS1 controls production of Arg-tRNA(Arg), adenosine 5'-monophosphate.
SAT1 controls production of N-acetylputrescine, coenzyme A.
SMS controls production of 5'-Methylthio-adenosine, spermine.
SRM controls production of 5'-Methylthio-adenosine, spermidine.
S-Adenosyl-L-methionine reacts with guanidinoacetic acid.
2-Oxo-glutaric acid reacts with L-proline.
acetyl-CoA reacts with putrescine.
S-adenosylmethioninamine reacts with putrescine, spermidine.
L-ornithine reacts with carbamoyl phosphate.
L-citrulline reacts with L-aspartic acid.
L-arginine reacts with tRNA(Arg).
L-proline reacts with tRNA(Pro).